wnt signaling pathway

Organism: Homo sapiens
Source: BioCarta (as imported by the Pathway Interaction Database) wntpathway

Steps (the source gives no order; links and order are inferred where one step's product is used by another):

Step 1: Complex assembly
Reaction: LRP6 + FRIZZLED (FZD1) => LRP6/FRIZZLED
Where:
  LRP6/FRIZZLED = complex of LRP6, FRIZZLED (FZD1)
Followed by: step 2

Step 2: Complex assembly
Reaction: WNT (WNT1) [extracellular region] + LRP6/FRIZZLED => WNT/LRP6/FRIZZLED
Inhibitors (-): WIF-1 (WIF1) [extracellular region]
Where:
  WNT/LRP6/FRIZZLED = complex of WNT (WNT1), LRP6, FRIZZLED (FZD1)
Followed by: step 3, step 4

Step 3
Reaction: DVL (DVL1) => DVL (DVL1) {active}
Enzyme or catalyst: WNT/LRP6/FRIZZLED | CK-II (CSNK2A1)
Inhibitors (-): NAKED
Where:
  NAKED = any of NKD2, NKD1
Followed by: step 5, step 6

Step 4
Reaction: DVL (DVL1) => DVL (DVL1) {active}
Enzyme or catalyst: WNT/LRP6/FRIZZLED | CK-1
Inhibitors (-): NAKED
Where:
  CK-1 = any of CK-1-alpha, CK-1-delta
Followed by: step 5, step 6

Step 5
Reaction: PP2A (PPP2R5D) => PP2A (PPP2R5D) {active}
Enzyme or catalyst: DVL (DVL1) {active}
Followed by: step 7

Step 6: Complex assembly
Reaction: AXIN/APC/beta-catenin [cytoplasm] => AXIN (AXIN1) {active} + beta-catenin (CTNNB1) {active} + activated blood coagulation factor xiv (PROC) {active}
Enzyme or catalyst: GSK3-beta (GSK3B) {active}
Inhibitors (-): DVL (DVL1) {active}
Where:
  AXIN/APC/beta-catenin = complex of activated blood coagulation factor xiv (PROC), beta-catenin (CTNNB1), AXIN (AXIN1)
Followed by: step 11, step 7

Step 7
Reaction: AXIN (AXIN1) {active} + beta-catenin (CTNNB1) {active} + activated blood coagulation factor xiv (PROC) {active} => beta-catenin (CTNNB1) [cytoplasm] + activated blood coagulation factor xiv (PROC) + AXIN (AXIN1)
Enzyme or catalyst: PP2A (PPP2R5D) {active}
Followed by: step 8, step 10

Step 8: Complex assembly
Reaction: beta-catenin (CTNNB1) [cytoplasm] + activated blood coagulation factor xiv (PROC) + AXIN (AXIN1) => AXIN/APC/beta-catenin [cytoplasm]
Followed by: step 6, step 9

Step 9: Complex assembly
Reaction: AXIN/APC/beta-catenin [cytoplasm] => AXIN (AXIN1) {active} + beta-catenin (CTNNB1) {active} + activated blood coagulation factor xiv (PROC) {active}
Enzyme or catalyst: GSK3-beta (GSK3B) {active}
Inhibitors (-): FRAT1
Followed by: step 11, step 7

Step 10: Transport
Reaction: beta-catenin (CTNNB1) [cytoplasm] => beta-catenin (CTNNB1) [nucleus]
Followed by: step 15

Step 11: Complex assembly
Reaction: beta-catenin (CTNNB1) {active} + beta-TRCP (BTRC) => beta-catenin/beta-TRCP
Where:
  beta-catenin/beta-TRCP = complex of beta-catenin (CTNNB1) {active}, beta-TRCP (BTRC)

Step 12
Reaction: NLK => NLK {active}
Enzyme or catalyst: TAB1
Followed by: step 15

Step 13
Reaction: NLK => NLK {active}
Enzyme or catalyst: TAK1 (MAP3K7)
Followed by: step 15

Step 14
Reaction: CtBP1/CBP/TCF/TLE1 => CtBP1/CBP/TCF/TLE1 {active}
Location: nucleus
Enzyme or catalyst: HDAC (HDAC1)
Where:
  CtBP1/CBP/TCF/TLE1 = complex of histone acetyltransferase (CREBBP), TCF (HNF1A), TLE1, CtBP1
  CtBP1/CBP/TCF/TLE1 {active} = complex of histone acetyltransferase (CREBBP), TCF (HNF1A), TLE1, CtBP1
Followed by: step 15, step 16, step 17, step 18

Step 15: Complex assembly
Reaction: CtBP1/CBP/TCF/TLE1 {active} + beta-catenin (CTNNB1) => beta-catenin/TCF/CtBP1/CBP/TLE1/SMAD4
Location: nucleus
Inhibitors (-): NLK {active}
Where:
  beta-catenin/TCF/CtBP1/CBP/TLE1/SMAD4 = complex of histone acetyltransferase (CREBBP), beta-catenin (CTNNB1), SMAD4, TCF (HNF1A), TLE1, CtBP1
Followed by: step 16, step 17, step 18

Step 16: Gene expression
Product: PPAR-beta (PPARD)
Positive regulators: beta-catenin/TCF/CtBP1/CBP/TLE1/SMAD4 [nucleus]
Inhibitors (-): CtBP1/CBP/TCF/TLE1 {active} [nucleus]

Step 17: Gene expression
Product: CYCLIN D1 (CCND1)
Positive regulators: beta-catenin/TCF/CtBP1/CBP/TLE1/SMAD4 [nucleus]
Inhibitors (-): CtBP1/CBP/TCF/TLE1 {active} [nucleus]

Step 18: Gene expression
Product: c-MYC
Positive regulators: beta-catenin/TCF/CtBP1/CBP/TLE1/SMAD4 [nucleus]
Inhibitors (-): CtBP1/CBP/TCF/TLE1 {active} [nucleus]

Step 19: Complex assembly
Reaction: DKK2 + LRP6 + KRM2 (KREMEN2) => DKK2/LRP6/KRM2
Where:
  DKK2/LRP6/KRM2 = complex of LRP6, KRM2 (KREMEN2), DKK2

Step 20: Complex assembly
Reaction: LRP6 + DKK1 + KRM2 (KREMEN2) => DKK1/LRP6/KRM2
Where:
  DKK1/LRP6/KRM2 = complex of LRP6, KRM2 (KREMEN2), DKK1

Genes (30): AXIN1, BTRC, CCND1, CREBBP, CSNK2A1, CTBP1, CTNNB1, DKK1, DKK2, DVL1, FRAT1, FZD1, GSK3B, HDAC1, HNF1A, KREMEN2, LRP6, MAP3K7, MYC, NKD1, NKD2, NLK, PPARD, PPP2R5D, PROC, SMAD4, TAB1, TLE1, WIF1, WNT1